PPARA: pathway-derived functional interactions
Reactome functional interaction network. Organism: Homo sapiens.

PPARA acts on [activation, expression control] EDN1.
PPARA acts on [activation] CCL11, CCL4, F2, FLJ00404.
PPARA acts on [expression control] ACOX2, ACSL1, ADIPOR1, APOA1, APOB, APOBR, APOC3, CD36, CPT1A, CYP1A1, CYP4A11, FABP3, FADS2, FCER1A, FGB, GADD45A, GADD45B, HMGCS1, HMGCS2, LIPA, LIPE, LPL, MMP9, NFKBIA, PCK1, PTGS1, TGFB1, UCP1, UCP3, UGT2B4, VEGFA.
PPARA acts on and is acted on by [activation, expression control, same complex, shared input] JUN.
PPARA acts on and is inhibited (-) by [activation, inhibition, same complex, shared input] HDAC3, NCOR1, NCOR2.
PPARA acts on and is inhibited (-) by [activation, inhibition, same complex] RXRB.
PPARA acts on and is inhibited (-) by [activation, inhibition] AHRR, GPS2, MTF1, NR1D1, NR1H2, NR1H3, NR1H4.
PPARA inhibits (-) [inhibition, same complex, same reaction, shared input] CREBBP, MED1, PPARGC1A.
PPARA inhibits (-) [inhibition, same complex, shared input] CITED2, NR0B2, NR2F1, SRA1.
PPARA inhibits and is inhibited by (-) [inhibition, same complex, same reaction, shared input] RXRA.
PPARA is acted on by [activation, expression control, inhibition, same complex, shared input] RELA.
PPARA is acted on by [activation, same complex, same reaction, shared input] SP1.
PPARA is acted on by [catalysis] PIAS4.
PPARA is acted on by [expression control] CREB1.
PPARA is functionally linked, without direction, to [same complex, same reaction, shared input] HELZ2.
PPARA is functionally linked, without direction, to [same complex, shared input] CARM1, CHD9, NCOA6, SIN3A, SIN3B, SMARCD3, TGS1.
PPARA is functionally linked, without direction, to [same complex] DUT, HSPA1B, MRPL11, RB1, RXRG.
PPARA is functionally linked, without direction, to [same reaction] AHR, BMAL1, CCNC, CDK19, CDK8, CLOCK, EP300, FAM120B, MAPK1, MAPK3, MED10, MED11, MED12, MED13, MED13L, MED14, MED15, MED16, MED17, MED18, MED19, MED20, MED21, MED22, MED23, MED24, MED25, MED26, MED27, MED28, MED29, MED30, MED31, MED4, MED6, MED7, MED8, MED9, NCOA3, NFYA, NFYB, NFYC, NPAS2, NRF1, PPARG, PPARGC1B, RORA, SREBF1, SREBF2, THRAP3.
PPARA is functionally linked, without direction, to [shared input] FABP1, SUMO1, UBE2I.
PPARA is inhibited by (-) [inhibition, same complex, same reaction, shared input] NCOA1, NCOA2.
PPARA is inhibited by (-) [inhibition, same complex, shared input] TBL1X, TBL1XR1.
PPARA is inhibited by (-) [inhibition, same reaction] ESRRA.
PPARA is inhibited by (-) [inhibition] ARNT, ARNT2.